Relations of Homo sapiens IQCB1 in Comparative Toxicogenomics Database, through Pathway Commons

IQCB1 is affected by 17beta-hydroxy-5alpha-androstan-3-one [PMID 29581250]; FR900359 [PMID 37730182]; Resveratrol [PMID 23557933]; Selenium [PMID 19244175]; Vitamin E [PMID 19244175]; bisphenol A [PMID 20678512]; calcitriol [PMID 16002434]; cisplatin [PMID 27594783]; cyclosporin A [PMID 20106945, 25562108, 27989131]; dicrotophos [PMID 28302478]; methyl methanesulfonate [PMID 23649840]; paracetamol [PMID 29067470]; perfluorononanoic acid [PMID 32588087]; phenobarbital [PMID 19159669, 23091169]; piroxicam [PMID 21858171]; sunitinib [PMID 31533062]; valproic acid [PMID 23179753, 25979313, 29154799].